Butanoate metabolism in an organism that the file does not name
Subsystem of OptFlux repository model Nmb_iTM560, a genome-scale metabolic model of an organism that the file does not name. It holds 1 reaction and 2 genes.
The model file names no subsystems; reactions are grouped by the subsystem or pathway that their identifiers have in BiGG, VMH, KEGG or MetaCyc, so a group may be only a fragment of its pathway.

1. HCO3 equilibration reaction (HCO3E), EC 4.2.1.1
   CO2 + H2O <=> H+ + Bicarbonate  (cytosol)
   Genes: NMB2025 or Sgene

Genes: NMB2025, Sgene